Gps1: innate immunity interactions
Curated in InnateDB. Organism: Mus musculus.

CUL1 interacts with Gps1 (physical association). affinity chromatography technology, fibroblast, embryonic fibroblast cell line, PMID 11337588